Receptor: KCNK1
Organism: Homo sapiens
Protein name: Potassium channel subfamily K member 1

Ligands in cell-cell communication lists:
Quinidine: listed by MetaLinksDB; metabolite inhibition; score 820